ZSWIM7: pathway-derived functional interactions
Reactome functional interaction network. Organism: Homo sapiens.

ZSWIM7 is acted on by [expression control] TAF1.